EC 4.2.1.118, 3-dehydroshikimate dehydratase (SABIO-RK enzyme)
Other names: 3-dehydroshikimate hydro-lyase
Class: Lyases > Carbon-oxygen lyases > Hydro-lyases

Reactions measured:
- 3-Dehydroshikimate <-> H2O + 3,4-Dihydroxybenzoate